Category: Neuroblastoma cells
Organism: Homo sapiens
Source: UniProt tissue, tissue

Members (4):
CACNA2D1, CACNB1, CD44, RBBP4